Simplified TGFB signaling pathways
TGFβ and cancer metastasis: an inflammation link. Li Yang. Cancer Metastasis Rev. 2010 Jun;29(2):263-271. PMC6640647, F2

Simplified TGFβ signaling pathways. The TGFβ ligand transduces its signal through type I and type II TGFβ receptors. Canonical signaling leads to phosphorylation of Smad2 and Smad3, which then combine with Smad4, and translocate into the nucleus and mediate growth inhibition. Smad7 functions as a negative mediator in this process that blocks Smad2/3 phosphorylation. TGFβ also activates many non-canonical signaling pathways through interaction with the same receptors. It includes activation of small Rho GTPases, p38 kinase, and PI3 kinase pathways. These are important in regulating tumor cell migration and metastasis. In addition, bone morphogenetic proteins (BMPs) signal through Smad1, Smad5, or Smad8, which interact with Smad4 and activate or repress targeted gene transcription important for tissue and organ development. Smad6 and 7 are natural antagonists in TGFβ signaling pathway

Automatic matches of the figure's words to Homo sapiens gene names (unchecked): NODAL, SMAD7, RHOA, MTOR, MYC, CDK2
Automatic matches of the figure's words to Mus musculus gene names (unchecked): Nodal, Smad7, Smad6, Smad2, Smad3, Smad5, Smad1, Rhoa, Smad4, Mtor, Myc, Cdk2
